Pathway figure: A signaling pathway which regulates actin remodeling
Paper: Remodeling of organelle-bound actin is required for yeast vacuole fusion. Gary Eitzen, et al. J Cell Biol. 2002 Aug 19;158(4):669-679. PMC2174018, F1

Caption: A signaling pathway which regulates actin remodeling. Arrows depict known protein interactions. Dashed lines and arrows depict pathways seen in mammalian cells. Lines show other interacting factors.
